hsa-miR-581
Homo sapiens, miRTarBase

Content: experimentally tested microRNA to target interactions; genes are those of the organism named

Repressed targets with strong evidence (2):
- EDEM1 (ER degradation enhancing alpha-mannosidase like protein 1): Northern blot, qRT-PCR, Western blot, Luciferase reporter assay; PMID 24913918
- DICER1 (dicer 1, ribonuclease III): Northern blot, qRT-PCR, Western blot, Luciferase reporter assay; PMID 24913918

Weak evidence from HITS-CLIP, PMID 19536157 (2):
COL19A1, ADAMTS1

Weak evidence from HITS-CLIP, PMID 21572407 (1):
- PPP1R16B (protein phosphatase 1 regulatory subunit 16B)

Weak evidence from HITS-CLIP, PMID 23313552 (6):
- AMMECR1L (AMMECR1 like)
- PRICKLE4 (prickle planar cell polarity protein 4)
- SMNDC1 (survival motor neuron domain containing 1)
- SPAG9 (sperm associated antigen 9)
- WARS1 (tryptophanyl-tRNA synthetase 1)
- ZNF682 (zinc finger protein 682)

Weak evidence from HITS-CLIP, PMID 23824327 (15):
C1orf116, ARHGAP18, TRUB2, UBXN7, KNDC1, PCP4L1, NNT, SEMA3G, SLC35A2, ZDHHC5, ZNF285, G3BP2, ETV3, SLC22A6, BTG1

Weak evidence from HITS-CLIP, PMID 24906430 (1):
SATB1

Weak evidence from HITS-CLIP, PMID 27418678 (4):
- KPNB1 (karyopherin subunit beta 1)
- LYSET (lysosomal enzyme trafficking factor)
- ZNF268 (zinc finger protein 268)
- RUNX1T1 (RUNX1 partner transcriptional co-repressor 1)

Weak evidence from PAR-CLIP, PMID 20371350 (5):
- AURKA (aurora kinase A)
- RNF4 (ring finger protein 4)
- RPL36A-HNRNPH2 (RPL36A-HNRNPH2 readthrough)
- SIVA1 (SIVA1 apoptosis inducing factor)
- URGCP-MRPS24 (URGCP-MRPS24 readthrough)

Weak evidence from PAR-CLIP, PMID 21572407 (4):
CDKN1A KIF23 LHFPL2 PURG

Weak evidence from PAR-CLIP, PMID 22012620 (1):
- DCDC2 (doublecortin domain containing 2)

Weak evidence from PAR-CLIP, PMID 22100165 (1):
NTRK2

Weak evidence from PAR-CLIP, PMID 22291592 (1):
- ID2 (inhibitor of DNA binding 2)

Weak evidence from PAR-CLIP, PMID 23446348 (6):
- CHAF1B (chromatin assembly factor 1 subunit B)
- HNRNPA3 (heterogeneous nuclear ribonucleoprotein A3)
- HNRNPUL1 (heterogeneous nuclear ribonucleoprotein U like 1)
- KLHL15 (kelch like family member 15)
- SESN3 (sestrin 3)
- ZNF117 (zinc finger protein 117)

Weak evidence from PAR-CLIP, PMID 23592263 (4):
PRICKLE1, TACC2, NFIC, FEM1A

Weak evidence from PAR-CLIP, PMID 26701625 (3):
KDM6B, SPATA2, ZFP36L1

Weak evidence from PAR-CLIP, PMID 27292025 (1):
TPRG1L
